Gene cluster studied by experiment.
Organism: Bacteroides cellulosilyticus DSM 14838
Genome: NZ_EQ973490.1, 1329075-1352417
Loci: BACCELL_RS09475-BACCELL_RS09535 (BACCELL_02140-BACCELL_02154)
Evidence: enzyme activity assay, liquid chromatography, high performance anion exchange chromatography, qRT-PCR, crystallization
PMID: 33469030

Genes in order:

BACCELL_RS09475, 1-4095 (-): transcription factor, HTH_AraC,DBD-SUPERFAMILY + 0035607,DBD-SUPERFAMILY + 0035607
BACCELL_RS09480, 4115-5446 (-): CAZyme, GH43_2 + CBM6
BACCELL_RS09485, 5623-8280 (-): CAZyme, GH3
BACCELL_RS09490, 8329-9387 (-): CAZyme, GH43_17
BACCELL_RS09495, 9434-10588 (-): CAZyme, CE1
BACCELL_RS09500, 10596-11762 (-): CAZyme, CE1
BACCELL_RS09510, 11999-14503 (-): CAZyme, GH9
BACCELL_RS09515, 14832-16566 (-): RagB/SusD family nutrient uptake outer membrane protein
BACCELL_RS09520, 17172-19741 (-): transporter, TC 1.B.14.6.1
BACCELL_RS09525, 20005-21456 (-): CAZyme, GH43_7 + GH43_7
BACCELL_RS09530, 21459-22157 (-): hypothetical protein
BACCELL_RS09535, 22186-23343 (-): CAZyme, CE1

The entry described above is arabinoxylan degradation locus of Bacteroides cellulosilyticus DSM 14838 (PUL0644).